Pathway figure: Principle auxin metabolic pathways in seed plants
Paper: Auxin metabolism rates and implications for plant development. Eric M. Kramer, et al. Front Plant Sci. 2015;6:150. PMC4362085, F1

Caption: Principle auxin metabolic pathways in seed plants. Auxin (indole-3-acetic acid, IAA) is synthesized from tryptophan (Trp) via indole-3-pyruvic acid (IPyA), and undergoes irreversible catabolism via oxindole-3-acetic acid (oxIAA). Auxin can be reversibly conjugated to a wide variety of compounds, generally considered to be storage forms of IAA. Conjugation with aspartic acid to make indole-3-acetyl aspartic acid (IAAsp) is irreversible, so this constitutes a second catabolic pathway. The figure also shows reversible conversion to indole-3-butyric acid (IBA), an auxin-like compound with a role in adventitious root formation. Blue boxes indicate the name of the gene family responsible for each pathway. Pink ellipses are added for clarity, to indicate the portion of each chemical structure that differs from IAA.
